UMP biosynthesis via de novo pathway in Halorubrum lacusprofundi (strain ATCC 49239 / DSM 5036 / JCM 8891 / ACAM 34)

Class: Pyrimidine metabolism

Sub-pathway: (S)-dihydroorotate from bicarbonate
Step 2 of 3: Aspartate carbamoyltransferase catalytic subunit, gene pyrB (Hlac_1285), UniProt B9LND9, EC 2.1.3.2
  carbamoyl phosphate + L-aspartate = N-carbamoyl-L-aspartate + phosphate + H(+) [RHEA:20013]
  Function: Catalyzes the condensation of carbamoyl phosphate and aspartate to form carbamoyl aspartate and inorganic phosphate, the committed step in the de novo pyrimidine nucleotide biosynthesis pathway.
  Evidence for the pathway: by sequence model

Sub-pathway: UMP from orotate
Step 2 of 2: Orotidine 5'-phosphate decarboxylase, gene pyrF (Hlac_1586), UniProt B9LP84, EC 4.1.1.23
  orotidine 5'-phosphate + H(+) = UMP + CO2 [RHEA:11596]
  Evidence for the pathway: by sequence model
